Organism: Homo sapiens
Cofactors: FAD
EC: 1.1.5.3

## Reactions catalysed
Glycerol 3-phosphate + Quinone => Dihydroxyacetone phosphate + Hydroquinone

Enzyme or complex: Glycerol-3-phosphate dehydrogenase, mitochondrial (GPD2, UniProt P43304)